Acetoin
Mus musculus, Comparative Toxicogenomics Database, MeSH D000093

Effects on cell and tissue processes:
- [furan affects xenobiotic metabolic process] which results in decreased abundance of Acetoin, in Liver (PMID 32251705)
